Regulon: STP2 regulon (part 2 of 6)
Species: Candida albicans SC5314
Database: YEASTRACT+
Systematic name: C1_13350W_A
Product: Stp2p
Targets: 6019 genes: 0 with DNA binding evidence, 6019 with expression evidence, 0 with both
Sign: positive means that the factor raises the gene's expression

CWC22, CYB2, CYP1, DAC1, DAG7, DAL1, DAL5, DAL52, DAL7, DAL9, DAO1, DAO2, DCP2, DDC1, DDI1, DDR48, DEM1, DIT1, DIT2, DLD1, DLD2, DNA2, DOA4, DOT5, DOT6,
DQD1, DRE2, DSL1, DUG3, DUR1,2, DUR3, DUR32, DUR4, DUR7, ECI1, ECM15, ECM17, ECM22, ECM29, ECM3, ECM38, ECM4, ECM42, EFG1, EFH1, EHD3, ESA1, ETR1, FAA2, FAA2-1,
FAA2-3, FAA21, FAA4, FAB1, FAD1, FAT1, FCY23, FCY24, FDH1, FEN1, FGR14, FGR17, FGR22, FGR28, FGR50, FLO8, FMO1, FMP45, FOX2, FOX3, FRP3, FRP5, FUN31, FUR4, FUS1,
GAD1, GAL1, GAL102, GAP4, GAT1, GCA1, GCA2, GCN4, GCN5, GCY1, GDB1, GIT2, GIT3, GLK1, GLK4, GLN3, GLO2, GLT1, GLX3, GOR1, GPD1, GPD2, GPH1, GPM2, GPT1,
GPX3, GRE2, GRE3, GRP2, GRR1, GSG1, GSL1, GST2, GST3, GSY1, GTT1, GTT11, GTT12, GTT13, GYP7, GYP8, HAK1, HAL9, HAP31, HCM1, HEM1, HEX1, HGT1, HGT12, HGT13,
HGT14, HGT17, HGT18, HGT19, HGT2, HGT3, HGT4, HGT5, HGT6, HGT8, HGT9, HHT1, HIS4, HIS5, HIT1, BIO5, HNM4, HNT1, HOL4, HOM3, HOS1, HPD1, HSE1, HSM3, HSP104,
HSP12, HSP21, HSP30, HSP70, HSP78, HXK1, HXK2, HXT5, HYR3, HYU1, ICL1, IDP1, IFA21, IFD3, IFE1, IFE2, IFF4, IFF5, IFF6, IFG3, IFH1, IFI3, IFK2, IFM3, IFR1,
IFU5, IHD2, ILV2, ILV5, IME2, INO4, ISC1, IST1, IST2, ISU1, ISY1, ITR1, JAB1, JEN1, JEN2, KEL1, KNS1, KTR4, LAP3, LAP4, LCB4, LEU1, LEU4, LEU42, LIP1,
LIP4, LPG20, LPI9, LRO1, LYP1, LYS1, LYS12, LYS14, LYS142, LYS144, LYS2, LYS4, LYS9, MAC1, MAL2, MCR1, MDH1-3, MDR1, MDS3, MET10, MET13, MET18, MET4, MIG1, MLH1,
MLS1, MNN22, MNN23, MNN26, MNN4, MNR2, MOH1, MRF1, MRR2, MRV1, MSH2, MSN4, MSO1, MTLALPHA2, NAB3, NAG1, NAR1, NCE103, NCR1, NGG1, NGT1, NIT2, NIT3, NOT4, NPL4,
NPR1, NPR2, NRG1, NSP1, NTG1, NTH1, OBPA, OBPALPHA, OP4, OPI1, OPT1, OPT2, OPT3, OPT4, OPT8, OSM2, OXR1, OYE2, OYE22, OYE32, PAD1, PCD1, PCL1, PCL2, PCL5,
PDC11, PDE1, PDK2, PDX3, PEP12, PEX1, PEX11, PEX12, PEX13, PEX14, PEX17, PEX2, PEX22, PEX4, PEX5, PEX6, PEX7, PFK1, PFK2, PGA1, PGA17, PGA25, PGA32, PGA4, PGA41,
PGA60, PGI1, PGK1, PHM5, PHO81, PHO84, PHO86, PHR3, PIL1, PIR1, PLB5, PLC1, PLC2, PNC1, PNG2, PNP1, POS5, POT1, POT1-2, POX1, POX1-3, POX18, PPS1, PPT2, PPZ1,
PR26, PRA1, PRB1, PRC2, PRC3, PRE3, PRE5, PRN3, PRN4, PRO1, PRP13, PRP3, PRP45, PRX1, PRY1, PSA2, PSD1, PSD2, PST1, PST2, PTR3, PUP1, PXA1, PXA2, PXP2,
PYC2, QDR3, RAD1, RAD10, RAD14, RAD16, RAD2, RAD53, RAD57, RAD7, RAM2, RBK1, RBR1, RBR2, RCK2, REV3, RGS2, RHD1, RIA1, RIB5, RIM15, RIM20, RIM8, RIM9, RMP1,
RNR22, ROD1, ROT2, RPN1, RPN10, RPN3, RPN4, RPS27A, RPT2, RPT5, RSN1, SAC6, SAM35, SAP1, SAP10, SAP3, SAP98, SAP99, SAS3, SBA1, SCR1, SCT2, SCW4, SEC10, SEC6,
SFC1, SGA1, SGE1, SGT2, SHE9, SIP5, SIS1, SKN2, SKN7, SLA1, SLA2, SLF1, KER1, SMM1, SNF1, SNX4, SOD1, SOU1, SOU2, SPO72, SPS20, SRB8, SRD1, SRO77, SRV2,
SST2, SSU1, SSY1, SSY5, STE13, STE23, STF2, STI1, STT4, SUA72, SUL2, TAF145, TAF4, TBF1, TBP1, TEA1, TES15, TFA1, TFC4, TFS1, THI4, THI6, TIP20, TNA1, TOK1,
TOR1, TPI1, TPK2, TPS1, TPS2, TPS3, TRK1, TRM12, TRP99, TRX1, TRY4, TRY5, TRY6, TSC11, TTR1, TYE7, UBA4, UBC8, UBI4, UCF1, UGA1, UGA11, UGA2, UGA4, UGP1,
ULP2, ULP3, VCX1, VPS15, VPS21, VPS22, VPS24, VPS27, VPS34, VPS4, VPS41, VPS70, VRP1, VTC4, WAL1, WH11, WSC1, WSC4, XOG1, XUT1, XYL2, YAE1, YAF9, YBP1, YCF1,
YCP4, YDC1, YHB4, YIM1, YKE2, YKU80, YMC2, YOR1, YOX1, YPT53, YWP1, ZCF10, ZCF14, ZCF19, ZCF22, ZCF24, ZCF25, ZCF26, ZCF28, ZCF32, ZCF35, ZCF38, ZCF39, ZCF4, ZCF5,
ZCF6, ZCF9, ZNC1, ZSF1

RNA-seq analysis - WT vs TF Deletion (indirect evidence; PMID 32094252). Strain SC5314. Condition: Grown on YNBA supplemented with  glucose for 1 h at 37°C in a shaking incubator (180 rpm). Transcription factor gene deletion. Genes positively regulated (512):
AAT1, ADAEC, ADE1, ADE13, ADE17, ADE2, ADE8, ADH1, AGA1, AGP2, AIP2, ALP1, ALS1, ALS2, ALS3, ALS4, ALS5, AQY1, ARD, ARF3, ARO10, ASR3, ATO1, ATP6, ATP9,
AUR1, BCR1, BEM2, BIO2, BRG1, BUD22, BUD23, C1_00540C_A, C1_01160C_A, C1_01180C_A, HOT1, C1_01490W_A, C1_01510W_A, C1_02450C_A, PMP5, C1_03040W_A, C1_03870C_A, IFD1, C1_04120C_A, C1_04510W_A, C1_04940C_A, C1_05230W_A, C1_05360C_A, C1_06440C_A, C1_06660W_A,
C1_06800W_A, C1_06820W_A, C1_07090C_A, C1_07220W_A, C1_07560W_A, C1_07940W_A, C1_07950C_A, C1_07960W_A, C1_08890C_A, C1_08960W_A, C1_08970W_A, C1_09040C_A, C1_09320C_A, C1_09330W_A, C1_09430W_A, C1_09500W_A, C1_09710C_A, C1_11000C_A, C1_11020W_A, C1_11410C_A, C1_11780W_A, C1_12440W_A, C1_12570C_A, C1_12630C_A, C1_12820C_A,
C1_12990W_A, C1_13000W_A, C1_13100W_A, C1_13130C_A, C1_13380W_A, C1_13820C_A, C1_14520W_A, C2_00090W_A, C2_00790C_A, C2_01050W_A, C2_01060C_A, NRI1, C2_01450C_A, C2_01630W_A, C2_01750C_A, C2_01930C_A, C2_02130C_A, C2_02630W_A, C2_02820C_A, C2_03830W_A, C2_04070C_A, C2_04090W_A, C2_04330C_A, C2_04670W_A, C2_04700C_A,
C2_05080C_A, C2_05640W_A, C2_05670C_A, C2_05750W_A, C2_05770W_A, C2_05830C_A, C2_05840W_A, C2_07040W_A, C2_07740W_A, C2_08330W_A, C2_09160W_A, RHA1, C2_09500W_A, C2_09660W_A, C2_09880C_A, UBP8, MIG2, C2_10730W_A, C3_00010C_A, C3_00030C_A, C3_00100W_A, C3_00360W_A, MNE1, C3_01800C_A, C3_02040C_A,
YSY6, C3_02630C_A, C3_02850C_A, C3_03370C_A, C3_03440C_A, SNU13, C3_04840C_A, C3_05280C_A, C3_06160C_A, C3_06370C_A, C3_06390W_A, C3_06760W_A, C3_07100C_A, C3_07550C_A, C3_07600W_A, C3_07630C_A, C3_07670W_A, C3_07820W_A, C3_07920W_A, C4_00100C_A, C4_00250W_A, C4_00490W_A, C4_00530C_A, C4_00940W_A, C4_01340W_A,
C4_01500W_A, C4_01580C_A, C4_01590C_A, C4_01600C_A, C4_01610C_A, C4_01620C_A, C4_01820C_A, C4_02260C_A, C4_02740W_A, C4_02930W_A, C4_03190W_A, CPD2, C4_03530W_A, C4_04380C_A, C4_04490C_A, C4_04520W_A, C4_04720W_A, C4_05400C_A, C4_05580C_A, C4_05900C_A, MNN46, C4_07150W_A, C5_00510W_A, C5_00790C_A, C5_01560C_A,
C5_01900C_A, C5_02070C_A, C5_02110W_A, C5_02130W_A, C5_02280C_A, C5_02310C_A, C5_02800C_A, C5_03630C_A, C5_03920C_A, C5_03930C_A, C5_04030W_A, C5_04120C_A, C5_04290C_A, C5_05240C_A, C6_00290W_A, C6_00520W_A, C6_01420C_A, C6_01450C_A, C6_01460C_A, C6_02230W_A, C6_02290C_A, C6_02330W_A, C6_02350C_A, C6_02380W_A, C6_02390W_A,
C6_02400W_A, C6_02420W_A, C6_03210C_A, C6_03320W_A, C6_04180W_A, C7_00150W_A, C7_00160C_A, C7_01010W_A, C7_01260W_A, C7_01510W_A, C7_01680C_A, C7_02460C_A, C7_02550C_A, C7_02610C_A, C7_03480W_A, C7_03850W_A, C7_04060W_A, C7_04150W_A, CAN1, CAN2, CAN3, CAR2, CAS4, CCW14, CDR1,
CDR2, CEK1, CFL11, CFL2, CHK1, CHS4, CHT2, CLG1, CM_00220W, CM_00230W, CM_00240W, CM_00250W, CM_00340W, CNS1, CNT, COB, COX1, COX2, COX3A, COX3B, CR_00290W_A, CR_00310C_A, CR_00460C_A, CR_00670C_A, CR_00810W_A,
CR_01490C_A, CR_01710W_A, CR_01780W_A, BIO4, FRK1, CR_03310C_A, CR_03360W_A, CR_03440W_A, CR_03590C_A, CR_03940W_A, CR_03980W_A, CR_04110W_A, CR_04150W_A, CR_04160C_A, CR_04610C_A, CR_04750W_A, CR_05140W_A, CR_05330W_A, CR_05370W_A, CR_05680C_A, MDM36, CR_06040W_A, CR_06100C_A, CR_06140W_A, CR_06190C_A,
CR_06270W_A, CR_06500C_A, CR_06570C_A, CR_06630W_A, CR_07030C_A, CR_07080W_A, CR_07740W_A, CR_07940W_A, CR_08080W_A, CR_08580C_A, CR_08940W_A, CR_09140C_A, CR_09530C_A, CR_09580C_A, CR_09740W_A, GNP2, CR_10060W_A, CR_10170C_A, PPP1, CR_10420W_A, CR_10470C_A, CR_10810C_A, SMD1, CSH1, CSP37,
CTA8, CTR1, CUP1, CWC22, CWH8, DAG7, DBP2, DBP7, DBP8, DCK1, DEF1, DIM1, DIP5, DOT5, DOT6, DPM1, DPM2, DPM3, DUR4, EBP1, ECE1, ECM1, EFG1, FAD2, FAV1,
FAV2, FAV3, FCA1, FET33, FGR13, FRP3, FRP6, FTR2, GAC2, GAL1, GAL102, GAL7, GAP1, GAP5, GAP6, GCV3, GIS2, GIT1, GLY1, GNP1, GPR1, GPX2, HAC1, HAP41, HCA4,
HEM3, HET1, HFL2, HGC1, HGT1, HGT14, HIP1, HIT1, HMO1, HMX1, HSP12, HUT1, HYR1, IHD1, IMP4, IPT1, KAR2, KAR4, KCS1, KIS2, LAC1, LMO1, MAK16, MAK5, MAL31,
MCT1, MDG1, MDR1, MEA1, MKC1, MNT1, MNT2, MP65, MPP10, MSB2, MSS116, MTG1, MUM2, MUP1, MYO2, NAD1, NAD2, NAD4, NAD5, NAG3, NCS2, NIP7, NOC4, NOG2, NOP14,
NOP6, NOP8, NSA1, NSA2, OFI1, OLE1, OLE2, OP4, OPT7, OYE23, PDI1, PGA34, PGA54, PGA56, PGA57, PGA62, PGA7, PHO84, PHR1, PHR3, PLB3, PMT1, PMT2, PMT4, POL93,
POP3, POR1, PRO3, PRP5, PST1, PTC2, PTH2, PTR22, PUT2, RAC1, RAD32, RBT1, RBT4, RBT5, RDN5, REI1, REV3, RGT1, RHD2, RIM101, RIM2, RIT1, RLI1, RLM1, RNR3,
ROB1, RPC19, RPL7, RPL82, RPP1, RPR1, RRN11, RRNL, RRNS, RRP15, RRP42, RSM22, RXT3, SAC7, SAM4, SAP2, SCR1, SEC61, SEF1, SEN2, SER2, SFL2, SIR2, SKN1, SKO1,
SLY41, SMM1, SNG3, SNG4, SNO1, SNR6, SNZ1, SOK1, SPB1, SPB4, SPR28, SRR1, STP2, SUI1, TCC1, TEC1, TEF4, THI4, TOP1, TRM9, TRX2, TRY3, TVP18, UAP1, UME6,
VAN1, WH11, WOR2, WOR3, WOR4, YHB5, YTM1, YVH1, ZCF13, ZDS1, ZFU2, tE(UUC)1

RNA-seq analysis - WT vs TF Deletion (indirect evidence; PMID 36224215). Strain SC5314. Condition: Overnight YPD precultures (30 °C, 180 rpm, normoxia) maintained under normoxic conditions, biofilm induced with RPMI at OD600 0.5 in six-well plates, non-adherent cells removed after 90 min, and adherent cells cultured for 8 h with shaking (180 rpm) at 37 °C. Transcription factor gene deletion. Genes negatively regulated (844):
AAF1, AAP1, ABC1, ACO1, ACP1, ACS1, ACS2, ACT1, ADE1, ADE2, ADH2, ADH3, ADH4, ADK1, ADR1, AGA1, AGO1, AGP2, AHP1, AHP2, ALD5, ALD6, ALI1, ALK2, ALK6,
ALK8, ALS1, ALS5, ALS6, ALT1, AMO1, ANT1, AOX2, APE3, APR1, AQY1, ARD, ARG11, ARR3, ASC1, ASR2, ATC1, ATO1, ATO10, ATO2, ATO5, ATP1, ATP17, ATP18, ATP19,
ATP2, ATP20, ATP7, AYR2, BCR1, BGL2, BLP1, BMT8, BTA1, BUD23, BUL1, C1_00160C_A, C1_00410C_A, C1_00880W_A, C1_01460W_A, C1_01490W_A, C1_01530C_A, C1_01630W_A, C1_02040C_A, C1_02220C_A, C1_02270C_A, C1_02650W_A, PMP5, C1_02780W_A, C1_02890C_A,
C1_03050W_A, C1_03140W_A, C1_03370W_A, C1_03490W_A, C1_03580W_A, C1_03720C_A, C1_03790C_A, IFD1, C1_04040C_A, C1_04220C_A, C1_04360C_A, C1_04460C_A, C1_04930C_A, C1_04940C_A, C1_05010C_A, C1_05180C_A, C1_05190C_A, C1_05520W_A, QCR10, C1_06350W_A, C1_06510C_A, C1_06860W_A, C1_06870C_A, C1_06890C_A, C1_07060C_A,
RTT102, C1_07090C_A, NUO4, C1_08080C_A, C1_08970W_A, C1_09020W_A, C1_09240C_A, C1_09300C_A, C1_09430W_A, C1_09710C_A, C1_10130W_A, C1_10170W_A, C1_10310W_A, C1_10350C_A, C1_10880W_A, C1_11050W_A, C1_11200W_A, C1_11270W_A, C1_11280W_A, C1_11580W_A, C1_11610C_A, C1_11780W_A, C1_12040W_A, C1_12090C_A, C1_12330W_A,
C1_12680W_A, C1_13270W_A, ZMS1, C1_14020W_A, C1_14050C_A, C1_14080W_A, C1_14270W_A, LSM5, C1_14450C_A, C1_14480W_A, C1_14520W_A, HMA1, C2_00270C_A, C2_00400C_A, C2_00560W_A, C2_01340W_A, C2_01450C_A, C2_01540W_A, C2_01660C_A, C2_01690W_A, C2_01760C_A, C2_02080W_A, C2_03140C_A, C2_03360W_A, C2_04170C_A,
C2_04440W_A, C2_04450W_A, C2_04830W_A, C2_05080C_A, C2_05160C_A, C2_05170W_A, C2_05480C_A, C2_05760C_A, C2_05860C_A, C2_05990C_A, C2_06350C_A, C2_06610C_A, C2_06630C_A, C2_06990W_A, C2_07240C_A, C2_07270W_A, C2_07420W_A, C2_07540W_A, C2_07550W_A, C2_07630C_A, C2_07710W_A, C2_07840W_A, C2_07910C_A, C2_08060W_A, C2_08340C_A,
C2_08350C_A, C2_08580W_A, C2_08850C_A, IRF1, C2_08900W_A, C2_09280C_A, C2_09540W_A, C2_09590C_A, C2_09600C_A, C2_09880C_A, C2_09970C_A, C2_10020C_A, C2_10070W_A, ECS1, C2_10670W_A, C2_10810W_A, C3_00010C_A, C3_00030C_A, C3_00210C_A, C3_00230C_A, C3_00910W_A, C3_00990C_A, C3_01060W_A, C3_01280W_A, C3_01420C_A,
C3_01660W_A, C3_01740C_A, C3_02020W_A, C3_02060W_A, C3_02070C_A, C3_02140C_A, C3_02200W_A, C3_02360C_A, C3_02570W_A, C3_02660W_A, C3_02870C_A, C3_02900W_A, C3_02910W_A, C3_02990C_A, C3_03410C_A, C3_03470W_A, C3_03570C_A, C3_03920W_A, QCR6, C3_04150W_A, C3_04190W_A, C3_04350C_A, C3_04370C_A, SNU13, C3_04450C_A,
C3_04460W_A, C3_04630W_A, C3_05080W_A, C3_05160C_A, C3_05750C_A, C3_05760W_A, C3_05990C_A, C3_06160C_A, C3_06390W_A, C3_06940W_A, C3_07070C_A, C3_07100C_A, C3_07290W_A, C3_07430W_A, EVP1, C3_07580W_A, C3_07760C_A, C3_07840C_A, C3_07850W_A, C3_07920W_A, C4_00080C_A, C4_00100C_A, C4_00170W_A, C4_00190W_A, C4_00320C_A,
C4_00420C_A, C4_00860C_A, C4_01510W_A, C4_01910W_A, C4_01930C_A, C4_02110W_A, C4_02190C_A, C4_02200C_A, C4_02210W_A, HQD2, C4_02620C_A, C4_02720C_A, C4_02850W_A, C4_03000C_A, C4_03050C_A, C4_03400W_A, C4_03530W_A, C4_04040W_A, C4_04250W_A, C4_04390W_A, C4_04520W_A, C4_04970C_A, C4_05010W_A, C4_05580C_A, SEG1,
C4_05870C_A, C4_05980C_A, C4_06210C_A, C4_06220C_A, C4_06370C_A, C4_06470W_A, C4_06710W_A, RVB1, C4_06910W_A, C4_07040W_A, C4_07060W_A, BRR2, C4_07150W_A, C4_07240W_A, C5_00040C_A, C5_00260W_A, C5_00790C_A, C5_00850C_A, SET5, C5_01300C_A, C5_01420W_A, C5_01900C_A, C5_01960C_A, C5_02040W_A, C5_02110W_A,
C5_02190C_A, C5_02220C_A, C5_02520W_A, C5_02690W_A, C5_03470C_A, C5_03640W_A, C5_03700C_A, C5_03710C_A, C5_03730W_A, C5_03740W_A, C5_04030W_A, C5_04380C_A, C5_04950C_A, COR1, C5_05240C_A, C5_05340W_A, C6_00080C_A, NUO3, C6_00250W_A, C6_00810C_A, GPX31, C6_00920W_A, C6_01040C_A, C6_01620W_A, C6_01870C_A,
C6_01890C_A, C6_02740W_A, C6_02800W_A, C6_02880W_A, C6_02980C_A, C6_03470W_A, C6_03540W_A, C6_04190C_A, C6_04420W_A, C7_00010C_A, C7_00040C_A, C7_00150W_A, C7_00230W_A, C7_00270W_A, C7_00310C_A, C7_00430W_A, C7_00610C_A, GDA100, C7_01000C_A, C7_01170C_A, C7_01510W_A, C7_01670W_A, C7_01880C_A, C7_02010C_A, C7_02220C_A,
C7_02280W_A, C7_03140W_A, C7_03150W_A, C7_03460W_A, C7_03550C_A, C7_03560W_A, C7_03580C_A, C7_03590C_A, C7_03660C_A, C7_03830C_A, C7_03860W_A, C7_04080C_A, C7_04090C_A, C7_04310C_A, CAM1-1, CAN1, CAT1, CAT2, CAT8, CCC1, CCP1, CCT5, CDR11, CDR3, CEK1,
CEM1, CFL1, CFL11, CFL2, CHS2, CIT1, COQ3, COX4, COX5, COX7, CRC1, CRD2, CRH12, CRL1, CRP1, CR_00220W_A, CR_00650W_A, CR_00910W_A, CR_01630C_A, BIO4, CR_02460W_A, CR_02470W_A, CR_02570C_A, CR_02660C_A, CR_02940C_A,
DOM34, CR_03330W_A, CR_03480W_A, CR_03530W_A, CR_03580C_A, CR_03590C_A, CR_03780C_A, CR_03860C_A, CR_04170W_A, CR_04220C_A, CR_04280C_A, CR_04500C_A, CR_04620C_A, CR_04870C_A, CR_05200C_A, CR_05330W_A, CR_05750W_A, CR_06030C_A, CR_06550C_A, YBH3, CR_06820W_A, CR_07170W_A, CR_07300W_A, CR_07310W_A, CR_07370W_A,
CR_07700W_A, CR_07820W_A, CR_08000C_A, CR_08050C_A, CR_08080W_A, CR_08170C_A, CR_08480C_A, CR_08500W_A, CR_08880C_A, CR_08920W_A, SLP3, CR_09010C_A, CR_09090C_A, CR_09100C_A, CR_09140C_A, CR_09460C_A, STU2, CR_09570W_A, CR_10600C_A, CR_10750C_A, SMD1, CSA1, CTN1, CUP1, CUP5,
CUP9, CWH8, CYB2, CYC3, CYP1, CYT1, CYT2, DAG7, DAL7, DAO1, DBP2, DBP3, DBP7, DBP8, DCK1, DCW1, DDR48, DED1, DIM1, DLD2, DOG1, DOT5, DQD1, DRS1, DUR3,
EAP1, ECE1, ECI1, ECM17, ECM18, ECM38, ECM4, ECM42, EFB1, EFT2, EHD3, ELP3, ENG1, ERB1, ERG13, FAA2, FAA2-1, FAA2-3, FAA4, FAD2, FAD3, FAT1, FAV2, FBP1, FDH1,
FDH3, FESUR1, FGR12, FGR22, FGR38, FLC3, FLU1, FMA1, FMO1, FMO2, FMP45, FOX2, FOX3, FRE10, FRE3, FRE30, FRE7, FRP3, FRP5, FRP6, FTR2, FUM12, FUN12, FUN31, FUR1,
GAR1, GCN4, GIS2, GIT2, GLC3, GLT1, GPD1, GPT1, GRE3, GSC1, GSH2, GST2, GST3, GSY1, GTT13, GUA1, GUT1, HAS1, HEM1, HEM3, HET1, HGT12, HGT16, HGT19, HGT2,
HGT3, HGT7, HGT8, HHO1, HIS3, HIT1, HMG1, HNM4, HOL2, HOL4, HOM6, HPD1, HPT1, HSP12, HSP31, HSP60, HXT5, HYR3, ICL1, IDP1, IFI3, IFR1, IFU5, IHD1, ILV2,
ILV3, ILV5, ILV6, IMH3, IMP1, INO1, IPT1, JIP5, KIP4, KRE1, KRE30, KRE6, LAP41, LEU1, LEU2, LEU4, LEU5, LIP2, LIP9, LSP1, LYS14, MAK21, MAM33, MCR1, MDH1-1,
MDH1-3, MEP1, MEP2, MET1, MET14, MET15, MET16, MET3, MET4, MIR1, MLC1, MLS1, MRV1, MRV2, MRV3, MRV4, MRV5, MRV8, NAB3, NAG4, NAT2, NCE103, NCS2, NDH51, NGT1,
NHP6A, NIK1, NIP7, NMA111, NOP1, NOP10, NOP4, NSA2, NTG1, NUC2, NUO2, NUP, OAC1, OBPALPHA, OFR1, OLE1, OP4, OPT1, OPT2, OPT8, OSM2, OYE22, OYE32, PBR1, PCD1,
PET9, PEX3, PEX4, PEX5, PEX6, PGA14, PGA17, PGA23, PGA26, PGA32, PGA34, PGA37, PGA41, PGA44, PGA45, PGA55, PGA57, PGA58, PGA6, PGA60, PHM7, PHO112, PHO113, PHO13, PHO84,
PHO86, PHO91, PHR1, PHR2, PHR3, PIL1, PIR1, PLB4.5, PLB5, PLC2, POR1, POS5, POT1, POX1, POX1-3, PPE1, PRN1, PRN3, PRN4, PRP8, PRS1, PRX1, PRY1, PST2, PTC5,
PTC6, PTC7, PTK2, PXA2, PXP2, QCR2, QCR8, QCR9, QDR1, QDR3, RBD1, RBR1, RBR3, RBT4, RCH1, RCT1, RDN5, RHD1, RHD3, RIB5, RIP1, RLM1, RME1, ROD1, RPA135,
RPA190, RPB8, RPC10, RPC11, RPC40, RPL10A, RPL11, RPL15A, RPL17B, RPL18, RPL29, RPL3, RPL30, RPL37B, RPL40B, RPL43A, RPL4B, RPL8B, RPP0, RPP1A, RPP1B, RPP2A, RPP2B, RPS13, RPS17B,
RPS21, RPS22A, RPS3, RPS30, RPS42, RPS8A, RRD1, RRP6, SAC6, SAP1, SAP3, SAP5, SAP6, SAP7, SAP98, SAR1, SBP1, SDH12, SDH2, SDH4, SET6, SHM2, SIK1, SIM1, SIR2,
SKN2, SKN7, SLF1, SMX4, SNQ2, SOD1, SOD2, SOD4, SOL3, SPE2, SPL1, SPO1, SPS20, SPT5, SRT1, SSN6, SSP96, STB5, SYG1, TEF1, TEN1, TES15, THG1, THI4, TIF34,
TIF35, TKL1, TLO9, TNA1, TPO3, TPO4, TRM2, TRP1, TRX2, TSR1, TUF1, UBA4, UCF1, UGA2, UGP1, UME6, URA6, URA7, URK1, UTP15, UTP21, UTP8, VCX1, WAL1, WH11,
XOG1, XUT1, YCP4, YHB1, YHB4, YIM1, YMX6, YNK1, ZCF24, ZCF25, ZCF26, ZCF5, ZPR1, ZUO1, tD(GUC)2, tD(GUC)4, tS(CAG)1, tS(GCU)1, tT(AGU)4

RNA-seq analysis - WT vs TF Deletion (indirect evidence; PMID 36224215). Strain SC5314. Condition: Overnight YPD precultures (30 °C, 180 rpm, normoxia) maintained under normoxic conditions, biofilm induced with RPMI at OD600 0.5 in six-well plates, non-adherent cells removed after 90 min, and adherent cells cultured for 48 h with shaking (180 rpm) at 37 °C. Transcription factor gene deletion. Genes negatively regulated (383):
AAF1, AAP1, ACB1, ACH1, ACS1, ACS2, ADH2, ADH5, AHP1, ALI1, ALK6, AMS1, ARF1, ARG83, ARH2, ATO1, ATO10, ATO9, ATP7, AYR1, AYR2, BLP1, C1_01290C_A, C1_01620C_A, C1_01630W_A,
C1_01720C_A, C1_02220C_A, C1_02310C_A, C1_03720C_A, C1_03940W_A, C1_03960C_A, IFD1, C1_04360C_A, C1_04590W_A, C1_04930C_A, C1_05790W_A, C1_05990C_A, QCR10, C1_06620C_A, C1_06640C_A, C1_07060C_A, C1_07160C_A, C1_07400C_A, C1_07940W_A, C1_08350C_A, C1_08780W_A, C1_09770W_A, C1_09980C_A, C1_10630C_A, C1_11200W_A,
C1_11730W_A, C1_12470W_A, MMS2, C1_13000W_A, C1_13040C_A, C1_13190W_A, C1_13260W_A, C1_13270W_A, C1_14480W_A, C2_00770W_A, C2_00860C_A, ZRT3, C2_02390W_A, C2_02650C_A, C2_04000C_A, C2_04170C_A, C2_05400W_A, C2_06560W_A, C2_06570C_A, C2_06610C_A, C2_06630C_A, C2_06710W_A, C2_06760C_A, C2_07630C_A, C2_07640W_A,
C2_08170W_A, C2_08340C_A, C2_08390W_A, C2_08900W_A, C2_09710C_A, C2_09830C_A, C2_09930W_A, C2_10130W_A, ECS1, C3_00230C_A, C3_00730W_A, C3_01020W_A, C3_01060W_A, C3_01100W_A, C3_01420C_A, C3_02060W_A, C3_02250C_A, C3_02660W_A, C3_02890C_A, C3_03340C_A, C3_03920W_A, C3_04590W_A, C3_04630W_A, C3_05060W_A, C3_05290C_A,
C3_05850W_A, C3_06490W_A, C3_06750W_A, C3_06950W_A, EVP1, C3_07580W_A, C4_00950C_A, C4_01220C_A, C4_01860C_A, C4_02190C_A, C4_02210W_A, HQD2, PRE7, C4_03370C_A, C4_03400W_A, C4_04380C_A, C4_05380C_A, C4_05820W_A, SEM1, C4_07240W_A, C5_00380W_A, C5_01410C_A, C5_02330W_A, SRG1, C5_02520W_A,
C5_02690W_A, C5_03440W_A, C5_03730W_A, C5_03950W_A, C5_04260W_A, C5_04380C_A, C5_04690C_A, C5_04870W_A, C5_04940W_A, C6_00730W_A, C6_00810C_A, GPX31, C6_00940C_A, C6_01380C_A, C6_01450C_A, C6_01490C_A, C6_02530C_A, C6_03260W_A, C6_03280W_A, C6_03300C_A, C6_03370W_A, C6_03430C_A, C7_00340C_A, C7_00850W_A, C7_00880C_A,
C7_00920C_A, C7_01500W_A, C7_01510W_A, C7_02220C_A, C7_02260W_A, C7_02280W_A, C7_02290W_A, C7_02610C_A, C7_03150W_A, C7_03160W_A, C7_03200C_A, C7_03280C_A, C7_03460W_A, C7_03820C_A, C7_03860W_A, C7_04080C_A, CAN3, CAP4, CDC6, CDG1, CFL11, CIT1, CM_00340W, COB, COX7,
COX9, CRD2, CRG1, CR_00370W_A, CR_00890C_A, CR_00990W_A, CR_01340W_A, GPI15, CR_01810C_A, CR_02380C_A, CR_02570C_A, CR_02630C_A, CR_02800C_A, CR_03690W_A, CR_03860C_A, CR_04490C_A, CR_05370W_A, CR_05440W_A, CR_05580C_A, CR_05710C_A, CR_06010W_A, CR_06170W_A, HRD1, CR_06630W_A, CR_06790C_A,
CR_07250C_A, CR_09060W_A, CR_09070C_A, UBC7, CR_09440C_A, STU2, CR_09530C_A, CR_09560C_A, CR_09570W_A, CR_09580C_A, CR_09700W_A, CR_10020C_A, PPP1, CR_10770W_A, CSK1, CSO99, CSP2, CSR1, CTN1, CWC22, CYC1, DBF2, DLD1, DUR3, ECE1,
ENO1, ERG10, ERG20, FAB1, FGR41, FMO1, FMO2, FMP27, FMP45, FOX2, FOX3, FRP3, GAC2, GAL1, GAL10, GAL4, GAT1, GCA1, GCA2, GDB1, GEF2, GIT1, GIT3, GLC3, GLK1,
GLK4, GLX3, GPH1, GRE3, GSY1, HEM13, HGT13, HGT16, HGT17, HGT18, HGT3, HGT4, HGT7, HHT2, HNT1, HOC1, HSK3, HSM3, HSP21, HSP78, HTA1, IDP2, IFA14, IFD6, IFE2,
IFI3, IFK2, INO1, IPL1, ITR1, KSP1, LAP3, LDG3, LEU4, LIP8, LPG20, LPI9, LYS5, MAL2, MDH1, MDH1-3, MDM34, MET1, MET14, MET15, MET3, MET4, MODF, MON2, MRF1,
MRV8, MYO1, MYO2, NAT4, NHP6A, NTF2, OFR1, ORM1, OSM1, PCL2, PGA13, PGA18, PGA28, PGA46, PGA57, PGK1, PGM2, PHHB, PIR1, POT1-2, PPS1, PRA1, PRN1, PRN3, PRN4,
PRX1, PSA2, PUP3, PXP2, QCR9, RBP1, RDN5, RIB5, RIM1, RMP1, RPN6, SAM51, SAP99, SEF2, SFT1, SGA1, SIR2, SKP1, SNL1, SOD1, SOU2, SSN6, STB3, STE18, STE23,
STF2, STT4, SUL2, TIM22, TPS1, TPS3, TRY4, UCF1, UGP1, USO1, VCX1, XUT1, YIM1, YKE2, YOX1, ZCF23, ZCF25, ZCF27, ZRT101, ZRT2, ZSF1, tC(GCA)1, tC(GCA)2, tD(GUC)2, tD(GUC)5,
tD(GUC)6, tE(UUC)1, tG(GCC)5, tI(UAU)1, tK(CUU)1, tL(UAA)2, tR(UCU)4, tS(CAG)1

RNA-seq analysis - WT vs TF Deletion (indirect evidence; PMID 36224215). Strain SC5314. Condition: Overnight YPD precultures (30 °C, 180 rpm, normoxia), grown under hypoxic (1% O₂, 0.1% CO₂) conditions, biofilm induced with RPMI at OD600 0.5 in six-well plates, non-adherent cells removed after 90 min, and adherent cells cultured for 8 h with shaking (180 rpm) at 37 °C. Transcription factor gene deletion. Genes positively regulated (802):
AAF1, AAP1, ABP2, ACE2, ACF2, ACH1, ADA2, AFG1, AGE1, AHA1, AHR1, AKL1, ALG1, ALO1, ALP1, AMS1, APG7, ARG1, ARG8, ARG81, ARO10, ARO80, ARP2, ARP8, ASE1,
ATF1, ATG15, ATO9, BAT22, BEM1, BEM2, BFA1, BMT3, BMT4, BMT5, BMT7, BNI1, BNI4, BPH1, BRE1, BRG1, BUB2, BUD14, ATG18, C1_00660C_A, C1_00820W_A, C1_00920W_A, C1_01210W_A, HOT1, C1_01400C_A,
C1_01460W_A, C1_01710W_A, C1_01890C_A, C1_02160W_A, ATG5, C1_02240W_A, MNN44, C1_02730W_A, ATG17, C1_03170C_A, C1_03180W_A, C1_03260W_A, C1_03270W_A, ARP7, C1_03400W_A, C1_03470C_A, C1_04470C_A, C1_04560W_A, C1_04580C_A, C1_04620W_A, NEO1, C1_04640W_A, C1_05160C_A, C1_05280W_A, C1_05440C_A,
C1_05550C_A, C1_05920W_A, C1_05980W_A, C1_06200W_A, C1_06350W_A, C1_06360W_A, C1_06400C_A, C1_06600W_A, C1_07210C_A, C1_07220W_A, C1_07440W_A, C1_07530W_A, C1_07560W_A, C1_07640C_A, C1_08340C_A, C1_08680C_A, C1_08700W_A, C1_08730W_A, C1_08770W_A, C1_09070W_A, C1_09220W_A, C1_09340C_A, C1_09650W_A, C1_09780C_A, C1_09790C_A,
C1_10140C_A, C1_10190W_A, C1_10230C_A, C1_10330C_A, C1_10340W_A, C1_10410W_A, C1_10840C_A, C1_10890C_A, C1_11670W_A, YSF3, C1_11720W_A, C1_11730W_A, C1_11770C_A, C1_11850W_A, CWP419, C1_12430W_A, C1_12470W_A, C1_12710C_A, C1_12840W_A, C1_12860C_A, C1_12900W_A, C1_13100W_A, C1_13130C_A, C1_13810W_A, SMF13,
C1_14050C_A, C1_14060W_A, C1_14180W_A, C1_14310W_A, C1_14350W_A, C2_00360C_A, C2_00490W_A, C2_00540W_A, C2_00590W_A, C2_00690W_A, C2_01310W_A, ENT2, C2_01870C_A, C2_01900C_A, C2_01930C_A, C2_02040W_A, ZRT3, C2_02570W_A, MUD2, C2_03020C_A, C2_03490C_A, C2_03570C_A, SNF6, C2_04130W_A, C2_04160W_A,
C2_04180C_A, C2_04300C_A, C2_04330C_A, C2_04500W_A, C2_04620W_A, C2_04740C_A, C2_05580W_A, C2_06320W_A, C2_06430C_A, CIS302, C2_06560W_A, C2_06570C_A, SKY2, C2_06920C_A, C2_07390C_A, C2_07690W_A, C2_07720C_A, C2_07740W_A, C2_08380C_A, C2_08390W_A, C2_08620W_A, C2_08630C_A, C2_08910C_A, C2_08920W_A, C2_08950W_A,
C2_08960C_A, C2_09420W_A, C2_09610W_A, C2_09690C_A, C2_09710C_A, COE1, C2_09980W_A, C2_10160W_A, C2_10680W_A, C2_10720C_A, C3_00140W_A, C3_00160C_A, C3_00170C_A, C3_00190W_A, C3_00630W_A, C3_01130C_A, C3_01190C_A, C3_01510W_A, C3_01590W_A, C3_01690W_A, PSP2, C3_02210C_A, C3_02260C_A, C3_02270W_A, C3_02410C_A,
STH1, C3_02720W_A, C3_02910W_A, C3_02980C_A, C3_03100C_A, C3_03260W_A, C3_03370C_A, C3_03440C_A, C3_03690W_A, C3_04260W_A, C3_04330C_A, C3_04540C_A, C3_04720C_A, C3_04750W_A, C3_04840C_A, C3_04920C_A, C3_05110W_A, C3_05250C_A, C3_05380W_A, C3_05680W_A, C3_05950W_A, HAL3, C3_06490W_A, C3_06550C_A, TAF12,
C3_07570C_A, HIR3, C3_07740W_A, C4_00050W_A, C4_00070C_A, C4_00250W_A, C4_00260W_A, C4_00680W_A, C4_00690C_A, C4_00840W_A, C4_01290W_A, C4_01300W_A, C4_01420W_A, ATG11, C4_01800W_A, C4_01830C_A, C4_01960C_A, C4_02170C_A, C4_02450W_A, C4_02570C_A, C4_02670W_A, C4_02690W_A, C4_02770C_A, C4_02920W_A, C4_02930W_A,
C4_02960W_A, C4_03000C_A, DNF3, C4_03190W_A, AIF1, C4_03480C_A, C4_03580W_A, C4_03600C_A, C4_03690C_A, C4_04380C_A, OMA1, C4_04760C_A, C4_04930C_A, C4_05350W_A, C4_05900C_A, NUM11, C4_06730C_A, C4_06740C_A, C4_07010C_A, C4_07210W_A, C4_07220C_A, C5_00170W_A, C5_00380W_A, C5_00400C_A, C5_00510W_A,
C5_00750C_A, C5_00780C_A, C5_01070C_A, C5_01090C_A, C5_01220W_A, C5_01230C_A, C5_01260W_A, C5_01440C_A, C5_01530C_A, C5_02310C_A, OPY1, SRG1, C5_02560C_A, C5_02680W_A, C5_02800C_A, C5_02810W_A, C5_02830W_A, C5_02980C_A, C5_03170C_A, C5_03260C_A, C5_03490C_A, C5_03550W_A, C5_03650C_A, C5_03870C_A, C5_03960W_A,
C5_03980W_A, C5_04120C_A, C5_04390C_A, C5_04410C_A, C5_04890C_A, C5_04960W_A, C5_05000C_A, C5_05210W_A, C6_00270W_A, C6_00490W_A, C6_00890W_A, C6_01400W_A, C6_01450C_A, C6_01940W_A, SLM2, C6_02640C_A, C6_02720C_A, C6_02790C_A, C6_03000C_A, C6_03150C_A, C6_03300C_A, C6_03310W_A, C6_03370W_A, C6_03520C_A, PHO80,
C6_04060W_A, C6_04120C_A, C6_04140C_A, C6_04550C_A, C7_00030W_A, C7_00040C_A, C7_00120W_A, C7_00130W_A, C7_00190W_A, C7_00260C_A, C7_00310C_A, C7_00350C_A, C7_00610C_A, C7_00840C_A, C7_00910C_A, C7_00920C_A, KEX1, C7_01040C_A, MSC3, C7_01100C_A, C7_01230C_A, C7_01500W_A, C7_01660C_A, NSL1, C7_01910C_A,
C7_01960W_A, C7_01990C_A, C7_02290W_A, C7_02350C_A, C7_02370W_A, C7_02460C_A, C7_02600C_A, C7_02670W_A, C7_02850W_A, SAP190, C7_03310W_A, C7_03480W_A, C7_03620C_A, C7_03760W_A, C7_03890C_A, C7_04000W_A, C7_04240C_A, CAN2, CAN3, CAR1, CAR2, CBP1, CCC2, CCW14, CDC39,
CDC4, CDC47, CDC6, CDC73, CDG1, CDR1, CDR11, CDR4, CHA1, CHS2, CHT3, CIS2, CLB2, CLN3, CMK1, CNH1, CNT, CRK1, CRZ1, CR_00110W_A, VHR1, CR_01420W_A, CR_01670W_A, CR_01720W_A, CR_02100C_A,
CR_02120C_A, FRK1, CR_02270C_A, CR_02300C_A, CR_02320W_A, CR_02380C_A, CR_02390W_A, CR_02460W_A, CR_02510W_A, CR_02800C_A, CR_03260W_A, VHT1, CR_03410W_A, CR_03700C_A, CR_03740C_A, CR_03780C_A, CR_03960C_A, ARP5, CR_04390C_A, CR_04650W_A, CR_05030W_A, CR_05540C_A, CR_05770W_A, CR_06090W_A, CR_06260W_A,
CR_06320C_A, CR_06500C_A, CR_06570C_A, ICE2, CR_07110C_A, CR_07190W_A, CR_07540C_A, CR_07680C_A, CR_07690W_A, CR_07870W_A, CR_07910C_A, CR_07920W_A, CR_08040W_A, CR_08260C_A, CR_08270W_A, CR_08280W_A, CR_08420W_A, CR_08550W_A, CR_08650C_A, CR_08680C_A, CR_08710W_A, CR_09040W_A, UBC7, CR_09440C_A, CR_09530C_A,
CR_09560C_A, CR_09590W_A, GNP2, CR_10170C_A, CR_10290C_A, CR_10390W_A, CR_10610C_A, CR_10800C_A, CSA1, CSA2, CSE4, CSP2, CSR1, CUE5, CUP1, DAL1, DAL5, DBF2, DCP2, DFI1, DIP5, DJP1, DOA4, DPP3, DYN1,
ECE1, ECI1, ECM14, ECM21, ECM7, EFG1, ENA2, ENA21, EPL1, ERG10, ERG12, ERG251, ERG3, ERG6, ERG9, EXO84, FAS1, FCY24, FET34, FGR12, FGR15, FGR34, FGR41, FGR44, FGR6-1,
FGR6-10, FGR6-4, FRE9, FRP1, FRP2, FTH1, GAD1, GAL1, GAL10, GAL102, GAL7, GAP1, GAP2, GAP5, GAP6, GAT1, GCA1, GCR3, GDB1, GDE1, GDH2, GEF2, GIG1, GIN4, GLO3,
GNP1, GNP3, GPR1, GPX2, GWT1, GYP2, GYP5, GYP7, HAP2, HAP3, HAP43, HEX3, HGC1, HGT1, HGT4, HGT5, HHF22, HHT2, HHT21, HIP1, HIR1, HMI1, HMS1, HMX1, HOG1,
HOL4, HSE1, HSL1, HSP104, HSP70, HSP90, HST3, HST7, HWP1, HYR1, HYR4, IFA21, IFE1, IFF4, IFF6, IFR2, IHD1, INO1, IPT1, IQG1, IRA2, IRO1, ITR1, ITS1, ITS2,
KAP120, KEM1, KGD1, KIC1, KIN2, KIN3, KIP4, LIP5, LIP7, LIP8, LMO1, LPI9, MAC1, MAK32, MAL31, MCM1, MCM2, MCM3, MDG1, MDL1, MEA1, MED3, MED9, MHP1, MID1,
MKC1, MKK2, MLP1, MMS22, MNN13, MNN14, MOB2, MRV4, MSB1, MSB2, MSI3, MTM1, MTR10, MUC1, MYO2, MYO5, NBP35, NCP1, NCR1, NIK1, NOT3, NOT5, NPR1, OLE2, OPT3,
OPT4, OPT7, OPY2, ORC1, ORC3, ORC4, ORM1, OYE23, PBS2, PDR6, PEP3, PEX13, PEX5, PGA10, PGA19, PGA38, PGA4, PGA49, PGA54, PGA55, PGA7, PGM2, PHO23, PHO81, PHO89,
PHR1, PIN3, PKH3, PLB3, PLD1, PMC1, PRP22, PRR2, PRS5, PSA2, PSP1, PTH1, PTK2, PTR22, PUT1, PUT2, PUT3, PUT4, PXA1, PXA2, RAD14, RAD3, RAD53, RAV2, RAX1,
RCK2, RDN58, REG1, REV3, RFC5, RFX1, RFX2, RGD3, RHO2, RIM15, RIM21, RKI1, RNY11, RTS1, RVS167, SAC7, SAL6, SAM4, SAM50, SAP5, SAP8, SCW11, SDS24, SEC20, SEC3,
SEC7, SEF1, SEF2, SEH1, SEN1, SET3, SFI1, SFL2, SGA1, SGE1, SGS1, SIS1, SIW14, SIZ1, SKN7, SLA2, SMC5, SMF12, SMF3, SMI1, SMI1B, SNF2, SNF5, SNM1, SOD5,
SOD6, SOG2, SPO7, SPO72, SPT14, SRB8, SRD1, SRP54, SRT1, SSA2, SSK2, SST2, SSY1, SSY5, STB3, STD1, STI1, STP2, STV1, SUA72, SUC1, SUP35, SUT1, SWI1, SWI4,
SWR1, TAF145, TEF4, TFB3, THI13, TIP120, TLO34, TOR1, TOS1, TPS2, TPS3, TRK1, TRY5, TRY6, TSC2, TSM1, TUP1, TUS1, UBR1, UGA1, UGA11, UGA6, ULP2, UME6, VAC8,
VID21, VPH2, VPS1, VPS11, VPS13, VPS27, VPS4, VTC3, WOR3, YAF9, YME1, YPS7, ZCF15, ZCF18, ZCF20, ZCF21, ZCF23, ZCF39, ZCF4, ZCF8, ZDS1, ZNC1, ZRT2, ZSF1, tK(UUU)3,
tR(UCU)4, tV(AAC)6

RNA-seq analysis - WT vs TF Deletion (indirect evidence; PMID 36224215). Strain SC5314. Condition: Overnight YPD precultures (30 °C, 180 rpm, normoxia), grown under hypoxic (1% O₂, 0.1% CO₂) conditions, biofilm induced with RPMI at OD600 0.5 in six-well plates, non-adherent cells removed after 90 min, and adherent cells cultured for 48 h with shaking (180 rpm) at 37 °C. Transcription factor gene deletion. Genes negatively regulated (1390):
AAF1, AAP1, ACB1, ACC1, ACE2, ACH1, ACO1, ACO2, ACP1, ACS1, ACS2, ADE12, ADE2, ADH2, ADH4, ADH5, ADR1, AGE1, AGE3, AGO1, AGP3, AHR1, ALD5, ALD6, ALG9,
ALI1, ALK2, ALK6, ALK8, ALS3, ALS7, ALT1, AMS1, ANT1, AOX2, APG7, APN1, APS3, ARA1, ARD, ARF1, ARF3, ARG81, ARG83, ARL1, ARO3, ARR3, ASM3, ATG1, ATG15,
ATG9, ATO1, ATO2, ATO5, ATO6, ATP17, ATP20, AUT7, AVT4, AVT7, AYR1, AYR2, BAT21, BAT22, BCR1, BEM2, BEM3, BGL2, BIO2, BIO32, BLP1, BMT4, BMT9, BNI1, BNR1,
BUD2, BUL1, C1_00020C_A, C1_00030C_A, C1_00100C_A, NAA25, ATG18, C1_00460W_A, C1_00510W_A, C1_00580W_A, C1_00700W_A, C1_00830W_A, C1_00860W_A, C1_01040W_A, GAC1, C1_01180C_A, C1_01290C_A, C1_01360C_A, C1_01400C_A, C1_01460W_A, C1_01590C_A, C1_01620C_A, C1_01630W_A, C1_01750W_A, C1_01840C_A,
C1_01970W_A, C1_02270C_A, C1_02300W_A, C1_02310C_A, C1_02320C_A, C1_02500W_A, C1_02650W_A, C1_02690C_A, PMP5, C1_03270W_A, C1_03470C_A, C1_03490W_A, C1_03750W_A, C1_03910C_A, C1_03940W_A, C1_03960C_A, IFD1, C1_04150C_A, C1_04220C_A, C1_04360C_A, C1_04460C_A, C1_04470C_A, C1_04490W_A, NEO1, C1_05010C_A,
C1_05120W_A, C1_05150C_A, C1_05160C_A, C1_05180C_A, C1_05190C_A, C1_05330C_A, C1_05440C_A, C1_05520W_A, C1_05690C_A, C1_05790W_A, C1_05830W_A, C1_05920W_A, C1_05970W_A, C1_05980W_A, C1_05990C_A, C1_06000W_A, QCR10, C1_06200W_A, C1_06340W_A, C1_06350W_A, C1_06360W_A, C1_06510C_A, C1_06620C_A, C1_06640C_A, C1_06830W_A,
C1_06860W_A, C1_06870C_A, C1_06920C_A, C1_06980C_A, C1_07060C_A, C1_07130C_A, C1_07160C_A, C1_07450W_A, C1_07530W_A, C1_07980C_A, C1_08080C_A, C1_08340C_A, C1_08350C_A, C1_08490W_A, C1_08530W_A, C1_08780W_A, C1_08860C_A, C1_08930C_A, C1_09110W_A, C1_09210C_A, C1_09240C_A, C1_09300C_A, C1_09310C_A, C1_09340C_A, EFR3,
C1_09440W_A, RFA3, C1_09770W_A, C1_09780C_A, C1_09790C_A, C1_09810W_A, C1_10060C_A, C1_10110W_A, C1_10120C_A, C1_10130W_A, C1_10140C_A, C1_10190W_A, C1_10420C_A, C1_10580C_A, C1_10590W_A, C1_11260C_A, C1_11270W_A, C1_11320C_A, C1_11610C_A, C1_11670W_A, YSF3, CIS312, C1_11730W_A, C1_11780W_A, C1_11850W_A,
C1_11880W_A, C1_11890W_A, C1_11950W_A, C1_11960C_A, C1_12060C_A, C1_12090C_A, C1_12140W_A, C1_12250C_A, C1_12430W_A, C1_12530C_A, MMS2, C1_12830C_A, C1_12840W_A, C1_12860C_A, C1_12900W_A, C1_12910W_A, C1_12930C_A, C1_12940C_A, C1_12950W_A, C1_12990W_A, C1_13000W_A, C1_13100W_A, C1_13190W_A, C1_13260W_A, C1_13430C_A,
C1_13650C_A, C1_13770C_A, C1_13810W_A, SMF13, ZMS1, C1_14020W_A, C1_14170W_A, C1_14180W_A, C1_14190C_A, C1_14320C_A, C1_14330W_A, LSM5, C1_14450C_A, RPN11, C1_14470W_A, C1_14480W_A, C1_14520W_A, C1_14530W_A, C1_14580C_A, C2_00060C_A, C2_00320W_A, C2_00390C_A, C2_00540W_A, C2_00600C_A, C2_00640W_A,
